CTDSPL (CTD (carboxy-terminal domain, RNA polymerase II, polypeptide A) small phosphatase-like)
Signalling relations curated in SPIKE. Organism: Homo sapiens.

Upstream: MYC activates (+) CTDSPL by transcription regulation. MYC putative target genes [Zeller 2006, PMID 17093053]